Organism: Homo sapiens

Regulation collected from pathway and interaction resources:
CSNK2A1 (Casein kinase II subunit alpha) activates [this gene product] [PhosphoSite, SIGNOR, iPTMnet; PMID 23287549]
CSNK2B (Casein kinase II subunit beta) activates [this gene product] [PhosphoSite, SIGNOR, iPTMnet; PMID 23287549]
SEC61A1+SEC61A2+SEC61B+SEC61G complex activates [this gene product] [SIGNOR; PMID 33925740]
AR (Androgen receptor) regulates transcription of [this gene product] [HTRIdb; PMID 20610535]
CREB1 (Cyclic AMP-responsive element-binding protein 1) induces transcription of [this gene product] [TFactS; PMID 14973073]
FOXP3 (Forkhead box protein P3) regulates transcription of [this gene product] [HTRIdb; PMID 20554955]
Phosphorylation at Ser574 by CSNK2A1 [PhosphoSite, SIGNOR; PMID 23287549]; CSNK2B [PhosphoSite, SIGNOR; PMID 23287549]
Phosphorylation at Ser576 by CSNK2A1 [PhosphoSite, SIGNOR; PMID 23287549]; CSNK2B [PhosphoSite, SIGNOR; PMID 23287549]
Phosphorylation at Ser748 by CSNK2A1 [PhosphoSite, SIGNOR; PMID 23287549]; CSNK2B [PhosphoSite, SIGNOR; PMID 23287549]
Binding partners, no direction known: SEC61B [HINT, HPRD; PMID 10799540, 35271311]

Intercellular roles and location: intracellular, transmembrane

Target: SEC63
Identifier: Q9UGP8
Protein name: Translocation protein SEC63 homolog